small nucleolar RNA SNORA41
KEGG ortholog K26339
Symbol: SNORA41, ACA41

[Genes in model organisms]
Homo sapiens (human): SNORA41B, SNORA41
Mus musculus (house mouse): Gm23723
Rattus norvegicus (rat): Snora41b, Snora41, 120100369
